Folate biosynthesis in an organism that the file does not name
Subsystem of Published model iMP429_fixed, a genome-scale metabolic model of an organism that the file does not name. It holds 1 reaction and 1 gene.
The model file names no subsystems; reactions are grouped by the subsystem or pathway that their identifiers have in BiGG, VMH, KEGG or MetaCyc, so a group may be only a fragment of its pathway.

reaction | equation | compartment | EC | gene rule | PMID
dihydroneopterin aldolase | Dihydroneopterin → 2-Amino-4-hydroxy-6-hydroxymethyl-7,8-dihydropteridine + Glycolaldehyde | cytosol | - | stu1541 | -